Dopamine D4 receptor (gene dopamine D4 receptor, UniProt Q99587, HMDBP10828)

Organism: Homo sapiens
General function: Involved in G-protein coupled receptor protein signaling pathway
Domains: 7tm_1 (PF00001)

Associated metabolites
Dopamine

Gene Ontology
Component: cell part; membrane part; intrinsic to membrane; integral to membrane
Process: signaling; signaling pathway; cell surface receptor linked signaling pathway; g-protein coupled receptor protein signaling pathway

References
PMID 8746407